MNXR198794: 8-demethyl-8-aminoriboflavin-5'-phosphate synthase

Reaction: FMN (MNXM1364147) + O2 (MNXM735438) = 8-formyl-8-demethylriboflavin 5'-phosphate (MNXM1364565) + H2O (WATER)
Mass and charge balanced.
EC numbers: 2.6.1.114 (8-demethyl-8-aminoriboflavin-5'-phosphate synthase)

The same reaction in each source database:
- KEGG R11961: FMN + Oxygen <=> 8-Demethyl-8-formylriboflavin 5'-phosphate + H2O
- ModelSEED rxn42408: O2 + FMN = H2O + 8-demethyl-8-formylriboflavin 5'-phosphate
